Haecon_GEMv05: Glycine, serine and threonine metabolism
Organism: Haemonchus contortus
42 reactions and 32 genes.

1. ATP:(R)-glycerate 3-phosphotransferase, EC 2.7.1.31
   ATP + glycerate -> 3-phospho-D-glycerate + ADP + H+  (cytosol)
   Genes: V3C99_002840
   Evidence: PMID 16753811, 216417, 2537226, 6252205

2. ATP:(R)-glycerate 3-phosphotransferase, EC 2.7.1.31
   ATP + glycerate -> 3-phospho-D-glycerate + ADP + H+  (mitochondria)
   Genes: V3C99_002840
   Evidence: PMID 16753811, 216417, 2537226, 6252205

3. MAR03752, EC 1.3.8.5, 1.3.8.1, 1.3.99.12
   FADH2 + methacrylyl-CoA <-> FAD + isobutyryl-CoA  (mitochondria)
   Genes: V3C99_014903 or V3C99_014905
   Evidence: PMID 12855692, 6401712, 6874697, 3597357

4. 3-methylbutanoyl-CoA:electron-transfer flavoprotein 2,3-oxidoreductase, EC 1.3.8.4, 1.3.8.5
   3-methylcrotonyl-CoA + FADH2 <-> FAD + isovaleryl-CoA  (mitochondria)
   Genes: V3C99_009837 or V3C99_014903 or V3C99_014905
   Evidence: PMID 3597357, 9214289

5. MAR03784, EC 1.3.8.5, 1.3.8.1, 1.3.99.12
   2-methylbutyryl-CoA + FAD <-> FADH2 + tiglyl-CoA  (mitochondria)
   Genes: V3C99_014903 or V3C99_014905
   Evidence: PMID 6401712

6. 3-Phosphoserine:2-oxoglutarate aminotransferase, EC 2.6.1.52
   3-phosphonooxypyruvate + glutamate <-> 3-phosphoserine + AKG  (cytosol)
   Genes: V3C99_004541
   Evidence: PMID 12633500, 6089514

7. O-phospho-L-serine phosphohydrolase, EC 3.1.3.3
   3-phosphoserine + H2O -> Pi + serine  (cytosol)
   Genes: V3C99_002372 or V3C99_007208
   Evidence: PMID 4307821

8. 5,10-Methylenetetrahydrofolate:glycine hydroxymethyltransferase, EC 2.1.2.1
   serine + THF <-> 5,10-methylene-THF + glycine + H2O  (cytosol)
   Genes: V3C99_001245
   Evidence: PMID 10762066, 6821365, 8505317

9. L-serine ammonia-lyase, EC 4.3.1.17, 4.3.1.19
   serine -> H+ + NH3 + pyruvate  (cytosol)
   Genes: V3C99_005401
   Evidence: PMID 4433562

10. L-Serine:pyruvate aminotransferase, EC 2.6.1.51
   pyruvate + serine -> alanine + hydroxypyruvate  (cytosol)
   Genes: V3C99_010684
   Evidence: PMID 10347152, 6469715

11. MAR04199, EC 3.5.1.14
   H2O + N-acetyl-L-alanine <-> acetate + alanine  (cytosol)
   Genes: V3C99_001866 or V3C99_010078
   Evidence: PMID 9518469

12. MAR04937, EC 2.3.2.2
   alanine + GSH <-> cys-gly + gamma-L-glutamyl-L-alanine  (cytosol)
   Genes: V3C99_005104
   Evidence: PMID 7892271

13. hydroxypyruvate aldose-ketose-isomerase, EC 5.3.1.22
   hydroxypyruvate -> 2-hydroxy-3-oxopropanoate  (cytosol)
   Genes: V3C99_000989

14. L-serine hydro-lyase, EC 4.3.1.17, 4.3.1.19
   serine -> dehydroalanine + H2O  (cytosol)
   Genes: V3C99_005401
   Evidence: PMID 4433562

15. 2-aminoacrylate aminohydrolase, EC 4.3.1.17, 4.3.1.19
   dehydroalanine + H2O -> H+ + NH3 + pyruvate  (cytosol)
   Genes: V3C99_005401
   Evidence: PMID 15618015, 4156834

16. Acetyl-CoA:glycine C-acetyltransferase, EC 2.3.1.29
   CoA + L-2-amino-3-oxobutanoic acid <-> acetyl-CoA + glycine  (mitochondria)
   Genes: V3C99_007204

17. Acetylation of Glycine
   acetyl-CoA + glycine -> CoA + H+ + Acetyl-Glycine  (mitochondria)
   Evidence: PMID 24816252

18. Acetylation of Threonine
   acetyl-CoA + threonine -> CoA + H+ + Acetyl-Threonine  (mitochondria)
   Evidence: PMID 24816252

19. Acetylation of Homoserine
   acetyl-CoA + homoserine -> CoA + H+ + Acetylhomoserine  (mitochondria)
   Evidence: PMID 24816252

20. MAR03939, EC 2.3.1.37
   2-amino-3-oxoadipate + CoA <-> glycine + succinyl-CoA  (mitochondria)
   Genes: V3C99_009637 or V3C99_009645
   Evidence: PMID 7592562

21. succinyl-CoA:glycine C-succinyltransferase (decarboxylating), EC 2.3.1.37
   glycine + H+ + succinyl-CoA -> 5-aminolevulinate + CO2 + CoA  (mitochondria)
   Genes: V3C99_009637 or V3C99_009645
   Evidence: PMID 7592562

22. MAR08433, EC 1.8.1.4, 2.1.2.10
   [protein]-N6-(lipoyl)lysine [cytosol] + glycine [mitochondria] + H+ [mitochondria] -> CO2 [mitochondria] + S-aminomethyldihydrolipoamide [mitochondria]
   Genes: V3C99_004756 and V3C99_010736
   Evidence: PMID 24798336

23. MAR08434, EC 1.8.1.4, 2.1.2.10
   S-aminomethyldihydrolipoamide [mitochondria] + THF [mitochondria] -> [protein]-N6-(dihydrolipoyl)lysine [cytosol] + 5,10-methylene-THF [mitochondria] + H+ [mitochondria] + NH3 [mitochondria]
   Genes: V3C99_004756 and V3C99_014438
   Evidence: PMID 24798336

24. sarcosine:oxygen oxidoreductase (demethylating), EC 1.5.3.1, 1.5.99.1
   FAD + H2O + sarcosine -> FADH2 + formaldehyde + glycine  (peroxisome)
   Genes: V3C99_017320

25. glycine:oxygen oxidoreductase (deaminating), EC 1.4.3.3
   FAD + glycine + H2O -> FADH2 + glyoxalate + H+ + NH3  (peroxisome)
   Genes: V3C99_006169 or V3C99_015739

26. L-Alanine:glyoxylate aminotransferase, EC 2.6.1.44
   alanine + glyoxalate -> glycine + pyruvate  (peroxisome)
   Genes: V3C99_010684

27. L-Serine:pyruvate aminotransferase, EC 2.6.1.51
   pyruvate + serine -> alanine + hydroxypyruvate  (peroxisome)
   Genes: V3C99_010684

28. MAR03860
   H+ + L-2-amino-3-oxobutanoic acid -> aminoacetone + CO2  (mitochondria)

29. L-threonine acetaldehyde-lyase (glycine-forming)
   threonine -> acetaldehyde + glycine  (cytosol)

30. MAR04584, EC 2.7.3.2
   ATP + creatine <-> ADP + creatine-phosphate + H+  (cytosol)
   Genes: V3C99_004358 or V3C99_019083

31. MAR04696, EC 1.1.99.1
   choline + NAD+ -> betaine_aldehyde + H+ + NADH  (cytosol)
   Genes: V3C99_012080

32. p-cumic alcohol:NAD+ oxidoreductase, EC 1.2.1.8
   betaine_aldehyde + H2O + NAD+ -> betaine + 2 H+ + NADH  (cytosol)
   Genes: V3C99_001712
   Evidence: PMID 10505788, 7646513

33. p-Cumic alcohol:NADP+ oxidoreductase, EC 1.2.1.8
   betaine_aldehyde + H2O + NADP+ -> betaine + 2 H+ + NADPH  (cytosol)
   Genes: V3C99_001712
   Evidence: PMID 10505788, 7646513

34. N,N-dimethylglycine,5,6,7,8-tetrahydrofolate:electron-transferflavoprotein oxidoreductase (demethylating,5,10-methylenetetrahydrofolate-forming), EC 1.5.8.4
   formaldehyde + H+ + NADPH + sarcosine <-> dimethylglycine + H2O + NADP+  (cytosol)
   Genes: V3C99_006019

35. L-Alanine:glyoxylate aminotransferase, EC 2.6.1.44
   alanine + glyoxalate -> glycine + pyruvate  (mitochondria)
   Genes: V3C99_004601 or V3C99_010684

36. Tetrahydrofolate:L-glutamate gamma-ligase (ADP-forming), EC 6.3.2.17
   6 ATP + 6 glutamate + THF -> 6 ADP + 6 H+ + 6 Pi + THF-hexaglutamate  (cytosol)
   Genes: V3C99_003895
   Evidence: PMID 16859665, 2645826, 2695555, 7027025, 7142207

37. Dihydrolipoamide:NAD+ oxidoreductase, EC 1.8.1.4, 2.1.2.10
   H+ + lipoamide + NADH <-> dihydrolipoamide + NAD+  (mitochondria)
   Genes: V3C99_007839
   Evidence: PMID 2643922

38. glycolate:oxygen 2-oxidoreductase, EC 1.1.3.15
   glycolate + O2 -> glyoxalate + H2O2  (cytosol)
   Genes: V3C99_015866

39. MAR08441, EC 1.1.99.1
   choline + FAD -> betaine_aldehyde + FADH2  (mitochondria)
   Genes: V3C99_012080

40. p-cumic alcohol:NAD+ oxidoreductase, EC 1.2.1.8
   betaine_aldehyde + H2O + NAD+ -> betaine + 2 H+ + NADH  (mitochondria)
   Genes: V3C99_001712

41. MAR08442, EC 1.2.7.2
   2-oxobutyrate + CoA + NAD+ -> CO2 + NADH + propanoyl-CoA  (cytosol)

42. ATP:L-homoserine O-phosphotransferase, EC 2.7.1.39
   ATP + homoserine -> ADP + H+ + O-phospho-L-homoserine  (cytosol)